The meso-3,5-bis(Trifluoromethyl)Phenyl Picket Calix[4]Pyrrole (TPPCP) Family (TC 2.B.111)
============================================================

Transporter Classification Database family. Class 2: Electrochemical Potential-driven Transporters; subclass 2.B: Nonribosomally synthesized porters.

The meso-3,5-bis(Trifluoromethyl)Phenyl Picket Calix[4]Pyrrole (TPPCP) Family Meso-3,5-bis(trifluoromethyl)phenyl picket calix[4]pyrrole displays excellent fluoride (1) anion transport activity across artificial lipid bilayers showing EC50 = 2.15 μM (at 450 s in EYPC vesicles) with high fluoride over chloride ion selectivity. The high fluoride selectivity of 1 was ascribed to the formation of a sandwich type π-anion-π interaction complex (Patra et al. 2023).